Caption: Biosynthesis of BHPDs by APB. (a) The building block of BHPDs, isoprenyl orthopyrophosphate (OPP), is synthesized by the proteins encoded by the genes of the MEP pathway (dxs, dxr, ispD, ispE, ispF, ispG, ispH; Zhao et al. 2013; Table S2, not shown in the scheme). Farnesyl OPP is produced by a reaction catalyzed by farnesyl diphosphate synthase encoded by ispA (not shown) (Thulasiram and Poulter 2006). The next step in the production of BHPDs is the synthesis of squalene by the coupling of two molecules of farnesyl diphosphate. This proceeds via a three‐step mechanism catalyzed by three different enzymes encoded by hpnD, hpnC, and hpnE (Pan et al. 2015), the ancestral pathway in bacteria (Santana‐Molina et al. 2020). The cyclization of squalene to form the C30 hopanoid building block diploptene is catalyzed by squalene‐hopene cyclase encoded by shc (Reipen et al. 1995; Kannenberg et al. 1996). The radical SAM adenosylhopane synthase, HpnH, encoded by hpnH, catalyzes the addition of the 5′‐deoxyadenosyl radical to diploptene and represents the first step in the biosynthesis of C35 BHPDs (Bradley et al. 2010; Sato et al. 2020, 2021). Subsequently, the adenine moiety is removed by the putative phosphorylase HpnG encoded by hpnG (Bradley et al. 2010; Liu et al. 2014), generating ribosylhopane. This intermediate can be converted into aminobacteriohopanetriol by the aminotransferase family protein HpnO encoded by hpnO (Welander et al. 2012; Liu et al. 2014). Alternatively, ribosylhopane is converted into BHT for which the responsible enzyme has not yet been established (Bodlenner et al. 2015). The formation of the BHT cyclitol ether (CE) from BHT proceeds in three steps (Schmerk et al. 2015). Firstly, BHT is converted into BHT N‐acetylglucosamine by the glycosyltransferase HpnI encoded by hpnI. Subsequently, the acetyl group is removed by the deacetylase HpnK encode by hpnK. Lastly, HpnJ, a member of the radical SAM superfamily, encoded by hpnJ results in the formation of the BHT CE. Ring‐A methylation of BHPDs occurs by the HpnP and HpnR proteins encoded by hpnP (Welander et al. 2010) and hpnR (Welander and Summons 2012). They also methylate diploptene and diplopterol (and tetrahymanol). The hpnN gene encodes an integral membrane protein, HpnN, which is a member of family of transporters and responsible for shuttling hopanoids to the outer membrane (Doughty et al. 2011; Kumar et al. 2017). HpnM is possibly involved in transport of hopanoids, especially at low salinity (Schmerk et al. 2015; Rubiano‐Labrador et al. 2015). The function of the hpnA, hpnB, and hpnL genes has not yet been established (Table S1). (b) The composition of the hpn BGCs or “islands” with the identified genes related to BHPD synthesis indicated. Examples for APB species of each of the four different orders of APB studied are given. If the gene cluster is dissected in pieces this is indicated by a double slash. The five‐number code below the genes refers, in combination with the code following the species name, to the locus tag in the annotated genome from the NCBI database. These numbers typically increase by 5 for every next gene. Color codes of genes are: dark yellow, genes involved in the mevalonate pathway of isoprenoid biosynthesis; red, genes involved in the biosynthesis of squalene; green, (putative) genes involved in BHPD biosynthesis; light blue, genes involved in the methylation of BHPDs; white, genes probably not involved in BHPD synthesis
Paper: A Comprehensive Study of Biohopanoid Production in Alphaproteobacteria: Biosynthetic, Chemotaxonomical, and Geobiological Implications. Jaap S. Sinninghe Damsté, et al. Geobiology. 2025 Nov 04;23(6). PMC12583986, F1
Pathway figure: Biosynthesis of BHPDs by APB
